Receptor: Nr1h2
Organism: Mus musculus
Protein name: Oxysterols receptor LXR-beta

Ligands in cell-cell communication lists:
- 24-Hydroxycholesterol: listed by MEBOCOST; metabolite receptor
- 27-Hydroxycholesterol: listed by MEBOCOST; metabolite receptor
- Desmosterol: listed by MEBOCOST; metabolite receptor
- Desmosterol (made or released through Dhcr7): listed by CellChatDB v2; Desmosterol signalling; non-protein signaling